Reaction: PMF [side 1] + a mycobactin [side 2] = PMF [side 2] + a mycobactin [side 1]
Mass and charge balanced. Transport between compartments.

The same reaction in each source database:
- BiGG: H+ [cytosol] + Mycobactin T [periplasm] = H+ [periplasm] + Mycobactin T [cytosol]

Names: Mycobactin secretion to periplasm

Source identifiers: BiGG MCBTFtpp
MetaNetX MNXR159557
